Increased microRNA expression
Key event 1980, AOP-Wiki

Level of organisation: Cellular
Upstream events: Increase Chromosomal Aberrations; Increase, Mutations
Downstream events: Decreased SIRT1 expression
Taxa (evidence): mice (moderate), human and other cells in culture (moderate)
Life stages: Adult, reproductively mature (moderate)
Sex: Female (moderate)

Part of:
- DNA damage and mutations leading to Metastatic Breast Cancer (AOP 443, as key event)

How it works:
Biological state
The elevation of microRNA (miRNA) levels as a consequence of mutations and chromosomal aberrations is a multifaceted outcome stemming from the intricate regulatory dynamics of gene expression. These genetic alterations can trigger a cascade of events that influence miRNA expression. Mutations and aberrations in regulatory regions can lead to increased transcription of miRNA genes, augmenting the production of precursor miRNAs. Moreover, copy number changes resulting from chromosomal aberrations, such as gene amplification, can amplify the output of miRNA genes, ultimately boosting mature miRNA levels. Disruptions in genes responsible for miRNA processing can perturb the biogenesis pathway, leading to the accumulation of precursor miRNAs and subsequent rise in mature miRNA abundance. In parallel, altered regulatory interactions and epigenetic modifications brought about by genetic changes can free miRNA genes from their constraints, promoting enhanced expression. Additionally, miRNA-mediated feedback loops, influenced by mutations, can indirectly influence miRNA levels. This complex interplay underscores how genetic alterations can reshape the miRNA landscape, potentially influencing downstream gene expression patterns and contributing to diverse cellular outcomes and disease processes.
Genome integrity must be maintained for the proper functioning and survival of an organism. There has been an efficient and rapid response developed by the eukaryotic cells to DNA damage to overcome the harmful effects. As soon as the DNA damage or replication arrest is detected, the activation of cell cycle checkpoint and stopping the progress of the cell cycle thus providing time for the cell to repair the DNA damage. The response to DNA damage also leads to transcriptional regulation, activation of DNA repair, and, in severe cases, initiation of apoptosis (Harper, J.W., and Elledge, S.J. , 2007). Expression of miRNAs may be regulated by the DNA damage response. A study reported that that micro RNA expression is a a partially ATM / ATR-independent manner(Pothof, J. et al , 2009). Subsequent studies have shown that the tumor suppressor p53 promotes PrimeRNA processing via RNA helicase p68 (Suzuki, H.I et al, 2009).
Han et al evaluated miRNA expression pattern in a DNA damage regulatory protein, DDX1 in controls, as well in DDX1-knockdown U2OS cells with the help of reverse transcription quantitative-PCR (qRT-PCR) and human miRNA array (Han C et al, 2014). The study noticed a significant reduction in the expression levels of a subset of miRNAs -200 family such as miR-200a, miR-200b, miR-200c, miR-141 and miR-429 (cut-off >2-fold).d miR-429). The ovarian cancer genomics study revealed a 8-miRNA signature that defines the mesenchymal subtype of serous ovarian cancer (Yang Y, et al, 2011). Among the eight miRNAs, miR-200a, miR-29c, miR-141 and miR-101 were significantly dependent on DDX1, suggesting that DDX1 may play a role in ovarian tumor progression. Nuclear run-on assays were performed to determine whether DDX1 regulates the miRNA expression at transcriptional or post-transcriptional levels, No notable differences were seen in the transcription of pri-miR-200s from the two miR-200 gene clusters (miR-200a/200b/429 and miR-200c/141) in the control and DDX1-silenced cells . However, in the DDX1-knockdown U2OS cells, the levels of mature DDX1-dependent miRNAs, but not control miR-21, were significantly decreased. Due to the potential inhibition of miRNA processing activity, primary transcripts of the DDX1-dependent miRNAs were accumulated. Conversely, these DDX1-dependent miRNAs were up-regulated in the DDX1- overexpressing cells. The above findings suggested that expression of specific miRNAs was promoted by DDX1 at the post-transcriptional level.
Biological compartments:
Cellular, nucleus, cytoplasm and mitochondria
General role in biology:
MicroRNAs (miRNAs) are endogenous non-coding RNAs that contain approximately 22 nucleotides. They function as major regulators of various biological processes, and their dysregulation is associated with many diseases, including cancer.
Cells trigger a specific cellular responses to preserve the integrity of the genome. The DNA damage response (DDR) is one among them along with several distinct DNA repair pathways.Normal cells need to repair DNA damage through various repair mechanisms or induce apoptosis and cell cycle arrest if repair is not possible [Jackson SP and Bartek J, 2009]. Genomic instability and mutagenesis are brought about by the disruption of repair mechanisms.DNA damage response (DDR) determines the fate of the cell and controls microRNAs expression. This will in turn regulate important components of the DNA repair machinery. Various reports suggest the key role of miRNA in the regulation of the DDR [d’Adda di Fagagna F, 2014 and WeiW et al 2012].The DDR and DNA damage are known regulators of miRNA expression [Sharma V et al 2013 and Chowdhury D et al 2013]. Several studies have shown that the cellular sensitivity to chemotherapeutic drugs is affected by DDR- miRNA network.[ van Jaarsveld MT et al 2014].
A bidirectional relationship between miRNAs and the DDR has been suggested by studies. The DDR is a known regulator of miRNA expression at both transcriptional and post-transcriptional levels, and miRNA-mediated gene silencing has been shown to modulate the activity of the DDR [d’Adda di Fagagna F, 2014 ; WeiW et al 2012 and Han C et al 2012]. A unique set of miRNAs as well as a common core miRNA signature are activated depending on DNA damage type and level, suggesting that miRNAs regulate the DDR by mechanisms based on the type and/or the intensity of DNA damage [Han C et al 2012]. miRNAs expression may be regulated by transcription factors either binding directly to miRNA promoters and modulating their transcriptional activity, or by modifying the expression of miRNA processing machinery components.
Studies have widely explored the TP53-mediated transcriptional pathways regulating miRNA expression following DNA damage. miRNA-34a-c is induced by DNA damage and oncogenic stress, is one of the transcriptional target of the tumor suppressor TP53 [Hermeking H et al 2012]. TP53 directly binds to the promoter of miRNA-34 and activates transcription. Micro RNA-34 has been reported to repress the mRNA transcripts of several genes involved in the regulation of cell cycle, cell proliferation and survival, such as BCL2, CCND1 CCNE2, MYC, CDK4, CDK6 and SIRT1 [Hermeking H et al 2012]. Activation of miRNA-34a promotes TP53-mediated apoptosis, cell cycle arrest or senescence [Hermeking H et al 2012]. miRNA-34a may target SIRT1, form a positive feedback loop of the acetylation of TP53, expression of its transcriptional targets, regulating cell cycle and apoptosis [Hermeking H et al 2012]. The alternative pathway involving p38 MAPK signaling also induces miR-34c [Cannell IG et al 2010]. Inhibition of miRNA 34 prevents the DNA damage induced cell cycle arrest and results in an increased DNA synthesis [Cannell IG et al 2010].
DNA damage promotes the TP53-dependent upregulation of miRNA-192, miRNA-194 and miRNA-215. The genomic region surrounding the miRNA-194/miRNA-215 cluster contains a putative TP53-binding element, indicating that these miRNAs are transcriptionally activated by TP53 [Hermeking H et al 2012]. The expression of miRNA-192 and miRNA-215 induces cell cycle arrest and targets several transcripts involved in cell cycle checkpoints [Georges SA et al 2008].
MYC and E2F, are the two other transcription factors involved in DNA damage- induced cell cycle checkpoints, that regulate the expression of several miRNAs. Both factors induce transcription of the miRNA-17-92 cluster that forms a feedback loop by inhibiting E2F expression [Aguda BD et al 2008]. E2F transcription factors are repressed by several other miRNAs, including miRNA-106a-92 and miRNA-106b-25 cluster members, miRNA-210, miRNA-128, miRNA-34 and miRNA-20 [Wan G et al 2011].
DNA damage upregulates several miRNAs, including miRNA-16-1, miRNA-143 and miRNA-145. [Suzuki HI et al 2009]. Most TP53 mutations found in cancers are located in a domain required for miRNA processing and transcriptional activity [Suzuki HI et al 2009]. Thus, loss of TP53 functions in miRNAs transcription and processing might contribute to cancer progression. Considering that some miRNAs are reduced after DNA damage in an ATM-dependent manner, ATM could be also involved in inhibitory pathways that downregulate miRNA expression [Wang Y et al 2013]. These findings support the existence of a critical link between the DDR and miRNA processing pathway.
In the DNA damage response, post-transcriptional processing of miRNAs is also regulated. It was reported that DNA damage led to increased levels of some pre-miRNAs and mature miRNAs without significant changes of levels of their primary transcripts, suggesting posttranscriptional mechanisms could contribute to the induction of certain miRNAs under DNA damage stress [Zhang X, et al 2011]. There appears to be functional connections between DNA damage response and miRNA processing and maturation.
Micro RNA - 18a, miR-100, miR-101, miR-181, and miR-421, have been implicated as novel regulators to control the protein level of ATM (Majid S et al 2010). BRCA1, a critical tumor suppressor, BRCA1, is also recruited to DNA damage lesions, where it facilitates DNA repair. The level of BRCA1 is regulated by miR-182, miR-146a, and 146b-5p (Matsui M et al 2013).
The tumor suppressor p53 has a central role in the activation of genes in multiple pathways, including cell cycle regulation, tumor suppression, and apoptosis. Micro RNA-125b and miR-504 have been identified as negative regulators of p53 in several types of human cells (Kreis S et al 2008 and Wang J et al 2012).
The available evidence suggests that DNA damage signaling participates in miRNA biogenesis by regulating both transcriptional and post-transcriptional mechanisms. Further studies can through light on the correlation between DNA damaging signaling and miRNA processing. The majority of the studies have examined the miRNA regulation in response to DNA damage and have focused on events that occur in the nucleus. It is important to extend the investigations in understanding the contribution of cytoplasmic regulation of miRNA biogenesis following DNA damage. It is very interesting to determine whether DNA damage signals can modulate the turnover, stabilization, modification, and degradation of miRNAs.

How it is measured or detected:
| Method/ measurement reference | Reliability | Strength of evidence | Assay fit for purpose | Repeatability/ reproducibility | Direct measure
Human cell line | Western blotting,clonal survival assay,FACs(van Jaarsveld MT et al 2014) | Yes | Strong | Yes | Yes | Yes
Mice | Free radicCyQuant cell Proliferation assay (Abdelfattah, N. et al 2018) | Yes | Strong | Yes | Yes | Yes
RNA sequence analysis,Immuno staining,immunoblotting,Flowcytometry,COMET assay,qRT PCR(Liu Z et al 2017) | Yes | Strong | Yes | Yes | Yes
Microarray (Zhang X et al 2011) | Yes | Strong | Yes | Yes | Yes
qRT PCR,RIP assay,Immunogold EM(Wan G et al 2013) | Yes | Strong | Yes | Yes | Yes
Canine | micro array(Bulkowska M et al 2017) | Yes | Strong | Yes | Yes | Yes

Taxonomic applicability:
Regulation of miRNA expression by DNA replication,damage and repair responses,transcription and translation has been proved in animals like mice,canine and cell line experiments.

References:
Abdelfattah, N., Rajamanickam, S., Panneerdoss, S., Timilsina, S., Yadav, P., Onyeagucha, B. C., ... & Rao, M. K. (2018). MiR-584-5p potentiates vincristine and radiation response by inducing spindle defects and DNA damage in medulloblastoma. Nature communications, 9(1), 1-19.
Aguda, B. D., Kim, Y., Piper-Hunter, M. G., Friedman, A., & Marsh, C. B. (2008). MicroRNA regulation of a cancer network: consequences of the feedback loops involving miR-17-92, E2F, and Myc. Proceedings of the National Academy of Sciences, 105(50), 19678-19683.
Bulkowska, M., Rybicka, A., Senses, K. M., Ulewicz, K., Witt, K., Szymanska, J., ... & Krol, M. (2017). MicroRNA expression patterns in canine mammary cancer show significant differences between metastatic and non-metastatic tumours. BMC cancer, 17(1), 1-17.
Cannell, I. G., Kong, Y. W., Johnston, S. J., Chen, M. L., Collins, H. M., Dobbyn, H. C., ... & Bushell, M. (2010). p38 MAPK/MK2-mediated induction of miR-34c following DNA damage prevents Myc-dependent DNA replication. Proceedings of the National Academy of Sciences, 107(12), 5375-5380.
Chowdhury, D., Choi, Y. E., & Brault, M. E. (2013). Charity begins at home: non-coding RNA functions in DNA repair. Nature reviews Molecular cell biology, 14(3), 181-189.
di Fagagna, F. D. A. (2014). A direct role for small non-coding RNAs in DNA damage response. Trends in cell biology, 24(3), 171-178.
Georges, S. A., Biery, M. C., Kim, S. Y., Schelter, J. M., Guo, J., Chang, A. N., ... & Chau, B. N. (2008). Coordinated regulation of cell cycle transcripts by p53-Inducible microRNAs, miR-192 and miR-215. Cancer research, 68(24), 10105-10112.
Han, C., Liu, Y., Wan, G., Choi, H. J., Zhao, L., Ivan, C., ... & Lu, X. (2014). The RNA-binding protein DDX1 promotes primary microRNA maturation and inhibits ovarian tumor progression. Cell reports, 8(5), 1447-1460.
Han, C., Wan, G., Langley, R. R., Zhang, X., & Lu, X. (2012). Crosstalk between the DNA damage response pathway and microRNAs. Cellular and molecular life sciences, 69(17), 2895-2906.
Harper, J. W., & Elledge, S. J. (2007). The DNA damage response: ten years after. Molecular cell, 28(5), 739-745.
Hermeking, H. (2012). MicroRNAs in the p53 network: micromanagement of tumour suppression. Nature reviews cancer, 12(9), 613-626.
Jackson SP, Bartek J. (2009). The DNA-damage response in human biology and disease. Nature, 461,1071-8
Kreis, S., Philippidou, D., Margue, C., & Behrmann, I. (2008). IL‐24: a classic cytokine and/or a potential cure for cancer?. Journal of cellular and molecular medicine, 12(6a), 2505-2510.
Liu, Z., Zhang, C., Khodadadi-Jamayran, A., Dang, L., Han, X., Kim, K., ... & Zhao, R. (2017). Canonical microRNAs enable differentiation, protect against DNA damage, and promote cholesterol biosynthesis in neural stem cells. Stem cells and development, 26(3), 177-188.
Majid, S., Dar, A. A., Saini, S., Yamamura, S., Hirata, H., Tanaka, Y., ... & Dahiya, R. (2010). MicroRNA‐205–directed transcriptional activation of tumor suppressor genes in prostate cancer. Cancer, 116(24), 5637-5649.
Matsui, M., Chu, Y., Zhang, H., Gagnon, K. T., Shaikh, S., Kuchimanchi, S., ... & Janowski, B. A. (2013). Promoter RNA links transcriptional regulation of inflammatory pathway genes. Nucleic acids research, 41(22), 10086-10109.
Pothof, J., Verkaik, N. S., Van Ijcken, W., Wiemer, E. A., Ta, V. T., Van Der Horst, G. T., ... & Persengiev, S. P. (2009). MicroRNA‐mediated gene silencing modulates the UV‐induced DNA‐damage response. The EMBO journal, 28(14), 2090-2099.
Sharma, V., & Misteli, T. (2013). Non-coding RNAs in DNA damage and repair. FEBS letters, 587(13), 1832-1839.
Suzuki, H. I., Yamagata, K., Sugimoto, K., Iwamoto, T., Kato, S., & Miyazono, K. (2009). Modulation of microRNA processing by p53. Nature, 460(7254), 529-533.
Suzuki, H. I., Yamagata, K., Sugimoto, K., Iwamoto, T., Kato, S., & Miyazono, K. (2009). Modulation of microRNA processing by p53. Nature, 460(7254), 529-533.
van Jaarsveld, M. T., Wouters, M. D., Boersma, A. W., Smid, M., van IJcken, W. F., Mathijssen, R. H., ... & Pothof, J. (2014). DNA damage responsive microRNAs misexpressed in human cancer modulate therapy sensitivity. Molecular oncology, 8(3), 458-468.
van Jaarsveld MT, Wouters MD, Boersma AW, Smid M, van Ijcken WF, Mathijssen RH, Hoeijmakers JH, Martens JW, van Laere S, Wiemer EA, Pothof J. (2014) .DNA damage responsive microRNAs misexpressed in human cancer modulate therapy sensitivity. Mol Oncol. 8(3), 458-68.
Wan, G., Mathur, R., Hu, X., Zhang, X., & Lu, X. (2011). miRNA response to DNA damage. Trends in biochemical sciences, 36(9), 478-484.
Wan, G., Zhang, X., Langley, R. R., Liu, Y., Hu, X., Han, C., ... & Lu, X. (2013). DNA-damage-induced nuclear export of precursor microRNAs is regulated by the ATM-AKT pathway. Cell reports, 3(6), 2100-2112.
Wang, J., & Li, L. C. (2012). Small RNA and its application in andrology and urology. Translational andrology and urology, 1(1), 33.
Wang, Y., & Taniguchi, T. (2013). MicroRNAs and DNA damage response: implications for cancer therapy. Cell cycle, 12(1), 32-42.
Wei, W., Ba, Z., Gao, M., Wu, Y., Ma, Y., Amiard, S., ... & Qi, Y. (2012). A role for small RNAs in DNA double-strand break repair. Cell, 149(1), 101-112.
Yang, Y., Ahn, Y. H., Gibbons, D. L., Zang, Y., Lin, W., Thilaganathan, N., ... & Kurie, J. M. (2011). The Notch ligand Jagged2 promotes lung adenocarcinoma metastasis through a miR-200–dependent pathway in mice. The Journal of clinical investigation, 121(4), 1373-1385.
Zhang, X., Wan, G., Berger, F. G., He, X., & Lu, X. (2011). The ATM kinase induces microRNA biogenesis in the DNA damage response. Molecular cell, 41(4), 371-383.
Zhang, X., Wan, G., Berger, F. G., He, X., & Lu, X. (2011). The ATM kinase induces microRNA biogenesis in the DNA damage response. Molecular cell, 41(4), 371-383.